# HLA-DQB2
Organism: Homo sapiens
Protein name: HLA class II histocompatibility antigen, DQ beta 2 chain

Receptors in cell-cell communication lists:
LAG3 (Lymphocyte activation gene 3 protein): listed by ICELLNET (via LIANA), ICELLNET v2, LIANA consensus, NicheNet v2; Checkpoint: Lag3; PMID 26927206, 22437870